Olfr1454 (MGI:MGI:3031288)
GO-CAM causal activity model. Organism: Mus musculus.

Annotated activities:
- Or5b102 acts causally upstream of or within sensory perception of smell [sequence alignment: PMID 14611657]
- Or5b102 acts causally upstream of or within G protein-coupled receptor signaling pathway [sequence alignment: PMID 14611657]
- Or5b102 has olfactory receptor activity [sequence alignment: PMID 14611657]
Other statements:
- Or5b102 (located in membrane) [sequence alignment: PMID 14611657]